Relations of Homo sapiens 1-alkylglycerone 3-phosphate(2-) in Recon X, through Pathway Commons
These relations were computed from reaction records, so a cited paper may support only one of the underlying steps.

1-alkylglycerone 3-phosphate(2-) is produced from 1-alkyl-sn-glycerol 3-phosphate(2-) [PMID 3615425].
1-alkylglycerone 3-phosphate(2-) is used to produce 1-alkyl 2-acylglycerol 3-phosphate; 1-alkyl-sn-glycerol 3-phosphate(2-) [PMID 3615425].